2-Propylglutaric acid
KEGG compound C16658
Also called: 2-PGA

## Properties
  Formula: C8H14O4
  Exact mass: 174.0892
  Mol weight: 174.1944

## Reactions
  5-Hydroxyvalproic acid <=> 2-Propylglutaric acid (R08334)

## Pathways
  Drug metabolism - cytochrome P450 (map00982)

## Cross-references
  CAS: 32806-62-5
  PubChem: 51090982
  ChEBI: 80644
  NIKKAJI: J362.517F
